A KEGG ortholog group

Diseases:
- X-linked syndromic intellectual developmental disorder (H00658)

Functional classification:
- KEGG Orthology (KO) > Brite Hierarchies > Protein families: genetic information processing > Spliceosome
- Spliceosome > Complex C > Other components > Complex C specific factors

Name of this ortholog: protein FAM50
KEGG ortholog K13119
Symbol: FAM50, XAP5

Genes in model organisms:
- Homo sapiens (human): FAM50B, FAM50A
- Mus musculus (house mouse): Fam50a, Fam50b
- Drosophila melanogaster (fruit fly): CG12259
- Caenorhabditis elegans (nematode): C47E8.4
- Arabidopsis thaliana (thale cress): XCT
- Rattus norvegicus (rat): Fam50a, Fam50b
- Danio rerio (zebrafish): fam50a
- Schizosaccharomyces pombe (fission yeast): xap5
- Oryza sativa japonica (Japanese rice): OsJ_30139

References:
- Mazzarella R et al. Differential expression of XAP5, a candidate disease gene. Genomics 45:216-9 (1997) PMID:9339379
